Waugh2006 - Diabetic Wound Healing - Treated and Untreated Macrophage Dynamics (BioModels BIOMD0000000681)

Organism: Homo sapiens
Publication: PMID 16794927
Annotated as: GO:0061041

This a model from the article:
Macrophage dynamics in diabetic wound dealing.
Waugh HV, Sherratt JA. Bull Math Biol 2006 Jan;68(1):197-207 16794927 ,
Abstract:
Wound healing in diabetes is a complex process, characterised by a chronic inflammation phase. The exact mechanism by which this occurs is not fully understood, and whilst several treatments for healing diabetic wounds exist, very little research has been conducted towards the causes of the extended inflammation phase. We describe a mathematical model which offers a possible explanation for diabetic wound healing in terms of the distribution of macrophage phenotypes being altered in the diabetic patient compared to normal wound repair. As a consequence of this, we put forward a suggestion for treatment based on rectifying the macrophage phenotype imbalance.
This model was taken from the CellML repository and automatically converted to SBML.
The original model was: Waugh HV, Sherratt JA. (2006) - version=1.0
The original CellML model was created by:
Catherine Lloyd
The University of Auckland

Compartments: Wound (size 1) EFO:0005756

Species
- K_T: initial 296.53; fixed; BTO:0000876; GO:0035703
- phi_I: initial 200; fixed; BTO:0000801; CL:0000863
- phi_R: initial 200; fixed; BTO:0000801; NCIT:C17260
- T: initial 6; fixed; PR:000000046

Rules and equations
- K_T = tau1 * T^3 + tau2 * T^2 + tau3 * T + tau4
- total_M = 0 * K_T + phi_I + phi_R
- d(phi_I)/dt = alpha * K_T + k1 * k2 * phi_I * (1 - k3 * (phi_I + phi_R)) - d1 * phi_I
- d(phi_R)/dt = (1 - alpha) * K_T + k1 * k2 * phi_R * (1 - k3 * (phi_I + phi_R)) - d1 * phi_R
- d(T)/dt = k4 * phi_I - d2 * T

Parameters
tau1 = -2.47 8.64e-11*m^6/(g³*s); tau2 = 21.94 0.0864*mm³/(g²*s); tau3 = 6.41 1/(11.5741*Mg*s); tau4 = 1.75 1/(0.0115741*m³*s); alpha = 0.8 1; k1 = 0.05 1; k2 = 0.693 1/(0.0115741*ms); k3 = 0.002 0.001*m³; k4 = 0.07 0.0864*µg/s; d1 = 0.2 1/(0.0115741*ms); d2 = 9.1 1/(0.0115741*ms); dummy_variable = 0

Events
- event: when time > 22, set alpha = 0.2 + 0.6 * dummy_variable